RHEA:27886: 2',3'-cyclic-nucleotide 2'-phosphodiesterase

Enzyme classification: EC 3.1.4.16, 2',3'-cyclic-nucleotide 2'-phosphodiesterase
Equation: 2',3'-cyclophospho-AMP + H2O = 3'-AMP + H(+)
Left side:
- 2',3'-cyclophospho-AMP [2',3'-cyclic AMP(1−)]: CHEBI:60879; formula C10H11N5O6P, charge -1; SMILES Nc1ncnc2c1ncn2[C@@H]1O[C@H](CO)[C@H]2OP(=O)([O-])O[C@H]21
- H2O [water]: CHEBI:15377; formula H2O, charge 0; SMILES O
Right side:
- 3'-AMP [3'-AMP(2−)]: CHEBI:60880; formula C10H12N5O7P, charge -2; SMILES Nc1ncnc2c1ncn2[C@@H]1O[C@H](CO)[C@@H](OP(=O)([O-])[O-])[C@H]1O
- H(+) [hydron]: CHEBI:15378; formula H, charge 1; SMILES [H+]
Reaction SMILES (left to right): NC1=NC=NC2=C1N=CN2[C@@H]1O[C@H](CO)[C@H]2OP(=O)([O-])O[C@H]21.[H]O[H]>>NC1=C2N=CN([C@@H]3O[C@H](CO)[C@@H](OP(=O)([O-])[O-])[C@H]3O)C2=NC=N1.[H+]
Status: approved, chemically balanced.
Gene Ontology function: GO:0008663 2',3'-cyclic-nucleotide 2'-phosphodiesterase activity
Cross-references: EcoCyc RXN-14113; MetaCyc RXN-14113; KEGG R03537
Specific form of: a nucleoside 2',3'-cyclic phosphate + H2O = a nucleoside 3'-phosphate + H(+) (RHEA:19621)

Enzymes curated in Swiss-Prot (2 proteins, 2 organisms):
- Mycobacterium tuberculosis (strain ATCC 25618 / H37Rv): Rv0805, cAMP/cGMP dual specificity phosphodiesterase Rv0805 (P9WP65; experimental; PMID:18757371, PMID:19801656, PMID:24970891)
- Mycobacterium tuberculosis (strain CDC 1551 / Oshkosh): icc, cAMP/cGMP dual specificity phosphodiesterase MT0825 (P9WP64; by similarity)
